GRM4
Organism: Homo sapiens
Protein name: Metabotropic glutamate receptor 4

Ligands in cell-cell communication lists:
- GAD1 (Glutamate decarboxylase 1): listed by CellTalkDB, HPMR (via LIANA), LIANA consensus, LRdb, NicheNet v1, NicheNet v2, OmniPath ligrecextra, iTALK; stimulation; PMID 32196115, 1780024
- CALM1 (Calmodulin-1): listed by CellTalkDB, LIANA consensus, LRdb, NicheNet v1, OmniPath ligrecextra, iTALK; predicted; PMID 32196115, 15494036
- L-Glutamic acid: listed by MEBOCOST, MetaLinksDB; metabolite receptor; metabolite activation; PMID 28646511
- AGT (Angiotensinogen): listed by NicheNet v1; predicted
- ANXA1 (Annexin A1): listed by NicheNet v1; predicted
- APLN (Apelin): listed by NicheNet v1; predicted
- APP (Amyloid-beta precursor protein): listed by NicheNet v1; predicted
- C3 (Complement C3): listed by NicheNet v1; predicted
- C5 (Complement C5): listed by NicheNet v1; predicted
- CCL19 (C-C motif chemokine 19): listed by NicheNet v1; predicted
- CCL20 (C-C motif chemokine 20): listed by NicheNet v1; predicted
- CCL21 (C-C motif chemokine 21): listed by NicheNet v1; predicted
- CCL25 (C-C motif chemokine 25): listed by NicheNet v1; predicted
- CCL27 (C-C motif chemokine 27): listed by NicheNet v1; predicted
- CCL28 (C-C motif chemokine 28): listed by NicheNet v1; predicted
- CCL5 (C-C motif chemokine 5): listed by NicheNet v1; predicted
- CORT (Cortistatin): listed by NicheNet v1; predicted
- CXCL10 (C-X-C motif chemokine 10): listed by NicheNet v1; predicted
- CXCL11 (C-X-C motif chemokine 11): listed by NicheNet v1; predicted
- CXCL12 (Stromal cell-derived factor 1): listed by NicheNet v1; predicted
- CXCL13 (C-X-C motif chemokine 13): listed by NicheNet v1; predicted
- CXCL16 (C-X-C motif chemokine 16): listed by NicheNet v1; predicted
- CXCL2 (C-X-C motif chemokine 2): listed by NicheNet v1; predicted
- CXCL3 (C-X-C motif chemokine 3): listed by NicheNet v1; predicted
- CXCL5 (C-X-C motif chemokine 5): listed by NicheNet v1; predicted
- CXCL6 (C-X-C motif chemokine 6): listed by NicheNet v1; predicted
- CXCL9 (C-X-C motif chemokine 9): listed by NicheNet v1; predicted
- FCTD: listed by Pavlicev 2017
- FLNA (Filamin-A): listed by Cellinker (via LIANA)
- GAL (Galanin peptides): listed by NicheNet v1; predicted
- GLS (Glutaminase kidney isoform, mitochondrial): listed by Pavlicev 2017
- GLS+SLC17A6: listed by OmniPath ligrecextra; PMID 24155668, 14612154
- GLS+SLC17A7: listed by OmniPath ligrecextra; PMID 24155668, 14612154
- GLS+SLC17A8: listed by OmniPath ligrecextra; PMID 24155668, 14612154
- GLS+SLC1A1: listed by OmniPath ligrecextra; PMID 24155668, 14612154
- GLS+SLC1A2: listed by OmniPath ligrecextra; PMID 24155668, 14612154
- GLS+SLC1A3: listed by OmniPath ligrecextra; PMID 24155668, 14612154
- GLS+SLC1A6: listed by OmniPath ligrecextra; PMID 24155668, 14612154
- GLS+SLC1A7: listed by OmniPath ligrecextra; PMID 24155668, 14612154
- GLS2 (Glutaminase liver isoform, mitochondrial): listed by Pavlicev 2017
- GLS2+SLC17A6: listed by OmniPath ligrecextra; PMID 24155668, 14612154
- GLS2+SLC17A7: listed by OmniPath ligrecextra; PMID 24155668, 14612154
- GLS2+SLC17A8: listed by OmniPath ligrecextra; PMID 24155668, 14612154
- GLS2+SLC1A1: listed by OmniPath ligrecextra; PMID 24155668, 14612154
- GLS2+SLC1A2: listed by OmniPath ligrecextra; PMID 24155668, 14612154
- GLS2+SLC1A3: listed by OmniPath ligrecextra; PMID 24155668, 14612154
- GLS2+SLC1A6: listed by OmniPath ligrecextra; PMID 24155668, 14612154
- GLS2+SLC1A7: listed by OmniPath ligrecextra; PMID 24155668, 14612154
- GLUD1 (Glutamate dehydrogenase 1, mitochondrial): listed by Pavlicev 2017
- GLUD2 (Glutamate dehydrogenase 2, mitochondrial): listed by Pavlicev 2017
- GNA15 (Guanine nucleotide-binding protein subunit alpha-15): listed by Cellinker (via LIANA)
- Glu (made or released through GLS+SLC17A6+SLC17A7+SLC17A8): listed by NeuronChatDB; Neurotransmitter
- Glutamate (made or released through SLC17A6+GLS): listed by CellPhoneDB v5; Signaling by Glutamate; ligand-receptor
- Glutamate (made or released through SLC17A6+GLS2): listed by CellPhoneDB v5; Signaling by Glutamate; ligand-receptor
- Glutamate (made or released through SLC17A7+GLS): listed by CellPhoneDB v5; Signaling by Glutamate; ligand-receptor
- Glutamate (made or released through SLC17A7+GLS2): listed by CellPhoneDB v5; Signaling by Glutamate; ligand-receptor
- Glutamate (made or released through SLC17A8+GLS): listed by CellPhoneDB v5; Signaling by Glutamate; ligand-receptor
- Glutamate (made or released through SLC17A8+GLS2): listed by CellPhoneDB v5; Signaling by Glutamate; ligand-receptor
- Glutamate (made or released through SLC1A1+GLS): listed by CellPhoneDB v5; Signaling by Glutamate; ligand-receptor
- Glutamate (made or released through SLC1A1+GLS2): listed by CellPhoneDB v5; Signaling by Glutamate; ligand-receptor
- Glutamate (made or released through SLC1A2+GLS): listed by CellPhoneDB v5; Signaling by Glutamate; ligand-receptor
- Glutamate (made or released through SLC1A2+GLS2): listed by CellPhoneDB v5; Signaling by Glutamate; ligand-receptor
- Glutamate (made or released through SLC1A3+GLS): listed by CellPhoneDB v5; Signaling by Glutamate; ligand-receptor
- Glutamate (made or released through SLC1A3+GLS2): listed by CellPhoneDB v5; Signaling by Glutamate; ligand-receptor
- Glutamate (made or released through SLC1A6+GLS): listed by CellPhoneDB v5; Signaling by Glutamate; ligand-receptor
- Glutamate (made or released through SLC1A6+GLS2): listed by CellPhoneDB v5; Signaling by Glutamate; ligand-receptor
- Glutamate (made or released through SLC1A7+GLS): listed by CellPhoneDB v5; Signaling by Glutamate; ligand-receptor
- Glutamate (made or released through SLC1A7+GLS2): listed by CellPhoneDB v5; Signaling by Glutamate; ligand-receptor
- HEBP1 (Heme-binding protein 1): listed by NicheNet v1; predicted
- INSL5 (Insulin-like peptide INSL5): listed by NicheNet v1; predicted
- KNG1 (Kininogen-1): listed by NicheNet v1; predicted
- NMS (Neuromedin-S): listed by NicheNet v1; predicted
- NMU (Neuromedin-U): listed by NicheNet v1; predicted
- NPB (Neuropeptide B): listed by NicheNet v1; predicted
- NPW (Neuropeptide W): listed by NicheNet v1; predicted
- NPY (Pro-neuropeptide Y): listed by NicheNet v1; predicted
- PDYN (Proenkephalin-B): listed by NicheNet v1; predicted
- PENK (Proenkephalin-A): listed by NicheNet v1; predicted
- PF4 (Platelet factor 4): listed by NicheNet v1; predicted
- PMCH (Pro-MCH): listed by NicheNet v1; predicted
- PNOC (Prepronociceptin): listed by NicheNet v1; predicted
- POMC (Pro-opiomelanocortin): listed by NicheNet v1; predicted
- PPBP (Platelet basic protein): listed by NicheNet v1; predicted
- PPY (Pancreatic polypeptide prohormone): listed by NicheNet v1; predicted
- PYY (Peptide YY): listed by NicheNet v1; predicted
- Phosphoserine: listed by MEBOCOST; metabolite receptor
- RLN3 (Relaxin-3): listed by NicheNet v1; predicted
- SAA1 (Serum amyloid A-1 protein): listed by NicheNet v1; predicted
- SLC17A6+GLS: listed by CellChatDB v2; Glutamate signalling; non-protein signaling; PMID 24155668, 14612154
- SLC17A6+GLS2: listed by CellChatDB v2; Glutamate signalling; non-protein signaling; PMID 24155668, 14612154
- SLC17A7+GLS: listed by CellChatDB v2; Glutamate signalling; non-protein signaling; PMID 24155668, 14612154
- SLC17A7+GLS2: listed by CellChatDB v2; Glutamate signalling; non-protein signaling; PMID 24155668, 14612154
- SLC17A8+GLS: listed by CellChatDB v2; Glutamate signalling; non-protein signaling; PMID 24155668, 14612154
- SLC17A8+GLS2: listed by CellChatDB v2; Glutamate signalling; non-protein signaling; PMID 24155668, 14612154
- SLC1A1+GLS: listed by CellChatDB v2; Glutamate signalling; non-protein signaling; PMID 24155668, 14612154
- SLC1A1+GLS2: listed by CellChatDB v2; Glutamate signalling; non-protein signaling; PMID 24155668, 14612154
- SLC1A2+GLS: listed by CellChatDB v2; Glutamate signalling; non-protein signaling; PMID 24155668, 14612154
- SLC1A2+GLS2: listed by CellChatDB v2; Glutamate signalling; non-protein signaling; PMID 24155668, 14612154
- SLC1A3+GLS: listed by CellChatDB v2; Glutamate signalling; non-protein signaling; PMID 24155668, 14612154
- SLC1A3+GLS2: listed by CellChatDB v2; Glutamate signalling; non-protein signaling; PMID 24155668, 14612154
- SLC1A6+GLS: listed by CellChatDB v2; Glutamate signalling; non-protein signaling; PMID 24155668, 14612154
- SLC1A6+GLS2: listed by CellChatDB v2; Glutamate signalling; non-protein signaling; PMID 24155668, 14612154
- SLC1A7+GLS: listed by CellChatDB v2; Glutamate signalling; non-protein signaling; PMID 24155668, 14612154
- SLC1A7+GLS2: listed by CellChatDB v2; Glutamate signalling; non-protein signaling; PMID 24155668, 14612154
- SST (Somatostatin): listed by NicheNet v1; predicted